KLHL15 (Homo sapiens): relations recorded in Comparative Toxicogenomics Database
Gene-to-gene relations here were derived automatically, often by joining two papers through a shared chemical. They need not mean that one gene acts on the other.

KLHL15 is affected by (-)-epigallocatechin 3-gallate [PMID 22079256]; 17beta-estradiol [PMID 23019147]; 2,3,7,8-tetrachlorodibenzodioxine [PMID 29704546]; Arsenic [PMID 18414638]; CGP 52608 [PMID 28238834]; CH-223191 [PMID 29704546]; Delta(9)-tetrahydrocannabinol [PMID 29691375]; Silver [PMID 26014281]; acrylamide [PMID 32763439]; aflatoxin B1 [PMID 27153756]; benzo[a]pyrene [PMID 27901495]; bisphenol A [PMID 31715268, 37581432]; cadmium atom [PMID 35301059]; chromium(6+) [PMID 30690063]; doxorubicin [PMID 29803840]; ethyl methanesulfonate [PMID 23649840]; formaldehyde [PMID 23649840]; iron dichloride [PMID 35984750]; methyl methanesulfonate [PMID 23649840, 26011545]; methylisothiazolinone [PMID 31629900]; potassium chromate [PMID 22079256, 22714537]; sunitinib [PMID 31533062]; trichostatin A [PMID 28542535]; urethane [PMID 28818685]; valproic acid [PMID 23179753, 27188386, 29154799].
KLHL15 is in a complex with RORA.